Ino eighty subunit 5
KEGG ortholog K11679
Symbol: IES5

[Pathways]
* ATP-dependent chromatin remodeling (map03082)

[Genes in model organisms]
* Saccharomyces cerevisiae (budding yeast): IES5
